Organism: Myxococcus xanthus (strain DK1622)

Sub-pathway: 1,4-dihydroxy-2-naphthoate from chorismate
Step 2 of 7: 2-succinyl-5-enolpyruvyl-6-hydroxy-3-cyclohexene-1-carboxylate synthase, gene menD (MXAN_3528), UniProt Q1D6K1, EC 2.2.1.9
  isochorismate + 2-oxoglutarate + H(+) = 5-enolpyruvoyl-6-hydroxy-2-succinyl-cyclohex-3-ene-1-carboxylate + CO2 [RHEA:25593]
  Cofactors: Mg(2+), Mn(2+), thiamine diphosphate
  Function: Catalyzes the thiamine diphosphate-dependent decarboxylation of 2-oxoglutarate and the subsequent addition of the resulting succinic semialdehyde-thiamine pyrophosphate anion to isochorismate to yield 2-succinyl-5-enolpyruvyl-6-hydroxy-3-cyclohexene-1-carboxylate (SEPHCHC).
  Evidence for the pathway: by sequence model

Pathway: 1,4-dihydroxy-2-naphthoate biosynthesis (quinol/quinone metabolism) in Myxococcus xanthus (strain DK1622).
